Organism: Escherichia coli O127:H6 (strain E2348/69 / EPEC)

Regulator: HTH-type transcriptional repressor PurR, gene purR (E2348C_1745), UniProt B7URZ9
  Function: Is the main repressor of the genes involved in the de novo synthesis of purine nucleotides, regulating purB, purC, purEK, purF, purHD, purL, purMN and guaBA expression. PurR is allosterically activated to bind its cognate DNA by binding the purine corepressors, hypoxanthine or guanine, thereby effecting transcription repression.

Pathway: purine nucleotide biosynthesis (purine metabolism) in Escherichia coli O127:H6 (strain E2348/69 / EPEC).
